MNXR158784: Steryl-Ester Acylhydrolase

Reaction: (11Z)-eicosenoate (MNXM1107952) + H(+) (MNXM1) + cholesterol (MNXM726122) = cholesteryl (11Z)-icosenoate (MNXM35509) + H2O (WATER)
Mass and charge balanced.

The same reaction in each source database:
- BiGG HMR_3707 (Steryl-Ester Acylhydrolase): H+ + Chsterol c + 11-cis-eicosenoate = H2O H2O + Cholest-5-En-3Beta-Yl (11Z-Eicosenoate)
- VMH HMR_3561: Water + Cholest-5-En-3Beta-Yl (11Z-Eicosenoate) => h + cholesterol + Eicosenoic acid
- VMH HMR_3707: Water + Cholest-5-En-3Beta-Yl (11Z-Eicosenoate) => h + cholesterol + Eicosenoic acid
